One subsystem of iEcDH1_1363, a genome-scale metabolic model of Escherichia coli DH1: 16 reactions and 15 genes.
The model file names no subsystems; reactions are grouped by the subsystem or pathway that their identifiers have in BiGG, VMH, KEGG or MetaCyc, so a group may be only a fragment of its pathway.

1. Homoserine O-succinyltransferase, EC 2.3.1.46
   L-Homoserine + Succinyl-CoA => CoA + O-Succinyl-L-homoserine  (cytosol)
   Genes: EcDH1_3984

2. O-succinylhomoserine lyase (L-cysteine), EC 2.5.1.48
   L-Cysteine + O-Succinyl-L-homoserine => L-Cystathionine + H+ + Succinate  (cytosol)
   Genes: EcDH1_4046

3. Cystathionine b-lyase, EC 4.4.1.8
   L-Cystathionine + H2O => L-Homocysteine + Ammonium + Pyruvate  (cytosol)
   Genes: EcDH1_2020 or EcDH1_0691

4. Homocysteine S-methyltransferase, EC 2.1.1.10
   S-Adenosyl-L-methionine + L-Homocysteine => S-Adenosyl-L-homocysteine + H+ + L-Methionine  (cytosol)
   Genes: EcDH1_3344

5. S-adenosylhomocysteine nucleosidase, EC 3.2.2.9
   S-Adenosyl-L-homocysteine + H2O => Adenine + S-Ribosyl-L-homocysteine  (cytosol)
   Genes: EcDH1_3443

6. S-ribosylhomocysteine cleavage enzyme, EC 4.4.1.21
   S-Ribosyl-L-homocysteine => 4,5-dihydroxy-2,3-pentanedione + L-Homocysteine  (cytosol)
   Genes: luxS

7. 4,5-dihydroxy-2,3-pentanedione cyclization (spontaneous)
   4,5-dihydroxy-2,3-pentanedione => (2R,4S)-2-methyl-2,4-dihydroxydihydrofuran-3-one  (cytosol)
   Genes: none (spontaneous)

8. (2R,4S)-2-methyl-2,3,3,4-tetrahydroxytetrahydrofuran synthesis (spontaneous)
   H2O + (2R,4S)-2-methyl-2,4-dihydroxydihydrofuran-3-one => (2R,4S)-2-methyl-2,3,3,4-tetrahydroxytetrahydrofuran  (cytosol)
   Genes: none (spontaneous)

9. 4,5-dihydroxy-2,3-pentanedione cyclization (spontaneous)
   4,5-dihydroxy-2,3-pentanedione => H2O + 4-hydroxy-5-methyl-3(2H)-furanone  (cytosol)
   Genes: none (spontaneous)

10. Homocysteine Methyltransferase, EC 2.1.1.10
   L-Homocysteine + S-Methyl-L-methionine => H+ + 2 L-Methionine  (cytosol)
   Genes: EcDH1_3344

11. Methionine adenosyltransferase, EC 2.5.1.6
   ATP + H2O + L-Methionine => S-Adenosyl-L-methionine + Phosphate + Diphosphate  (cytosol)
   Genes: EcDH1_0753

12. Methionine oxidation (spontaneous)
   Hydrogen peroxide + L-Methionine => H2O + L-Methionine Sulfoxide  (cytosol)
   Genes: none (spontaneous)

13. L-methionine-S-oxide reductase, EC 1.8.4.14, 1.8.4.13
   L-Methionine Sulfoxide + Reduced thioredoxin => H2O + L-Methionine + Oxidized thioredoxin  (cytosol)
   Genes: (EcDH1_3773 and EcDH1_1086) or (EcDH1_3773 and EcDH1_4196) or (EcDH1_0161 and EcDH1_1086) or (EcDH1_0161 and EcDH1_4196)

14. Methionine oxidation 2 (spontaneous)
   Hydrogen peroxide + L-Methionine => H2O + L-methionine-R-sulfoxide  (cytosol)
   Genes: none (spontaneous)

15. L-methionine-R-sulfoxide reductase, EC 1.8.4.14
   L-methionine-R-sulfoxide + Reduced thioredoxin => H2O + L-Methionine + Oxidized thioredoxin  (cytosol)
   Genes: (EcDH1_1864 and EcDH1_1086) or (EcDH1_1864 and EcDH1_4196)

16. Methionine synthase, EC 2.1.1.13
   5-Methyltetrahydrofolate + L-Homocysteine => H+ + L-Methionine + 5,6,7,8-Tetrahydrofolate  (cytosol)
   Genes: EcDH1_3978 or EcDH1_4150

Subsystem: Methionine Metabolism